Organism: Thauera sp. MZ1T
Source: RegPrecise 3
Regulator type: Transcription factor
Regulation mode: repressor
Size: 4 genes in 1 operons
Method: comparative genomics reconstruction; positions are relative to the first gene's start codon

Regulated operons:
- Tmz1t_1714-lldE-lldF-lldG. Site: AAGTGGTAAGACCACTT at -147 (score 4.6). Genes: Tmz1t_1714: L-lactate permease; lldE (Tmz1t_1715): L-lactate dehydrogenase, Fe-S oxidoreductase subunit LldE; lldF (Tmz1t_1716): L-lactate dehydrogenase, Iron-sulfur cluster-binding subunit LldF; lldG (Tmz1t_1717): L-lactate dehydrogenase, subunit LldG.

Regulon: LldR regulon
Biological process: Lactate utilization
Effector: L-lactate
Regulator family: GntR/Others
Regulator locus tag: Tmz1t_1705
Regulog: LldR - Various betaproteobacteria
